Caption: Biosynthetic pathway of 3, 4, and 5 and mechanism of the GymB‐catalyzed reactions.
Paper: Widely Distributed Bifunctional Bacterial Cytochrome P450 Enzymes Catalyze both Intramolecular C−C Bond Formation in cyclo‐l‐Tyr‐l‐Tyr and Its Coupling with Nucleobases. Jing Liu, et al. Angew Chem Int Ed Engl. 2022 May 16;61(21):e202200377. PMC9401060, F5
Pathway figure: Widely Distributed Bifunctional Bacterial Cytochrome P450 Enzymes Catalyze both Intramolecular C−C Bond Formation in cyclo‐l‐Tyr‐l‐Tyr and Its Coupling with Nucleobases
